Voltage-gated sodium channel action potential
Organism: Homo sapiens. WikiPathways WP5594.
Classified as: neuron

This pathway depicts the details of the structure of sodium channels (Nav) and the relation of channel state and action potential.

Interactions (the order is not curated; it follows the arrows of the diagram):
1. Na⁺ leads to Na⁺ (PMID 36696443)
2. S1 -- S2 (PMID 36696443)
3. S1 -- NH3(+)
4. S2 -- S3 (PMID 36696443)
5. S3 -- S4 (PMID 36696443)
6. S4 -- arginine monocation (PMID 36696443, 2427018)
7. S4 -- S5
8. S5 -- S6 (inhibited by tetrodotoxine; PMID 36696443)
9. S6 -- DII (catalysed by PRKCA, PRKACA; PMID 36696443, 1235915, 12359152)
10. DII -- DIII (PMID 36696443)
11. DIII -- DIV (with Resting state, Depolarization, DI, -70, Hyperpolarization, Repolarization; PMID 36696443)
12. DIV -- [CO2](.-)
13. Only in Nav1.1, Nav1.2 and Nav1.3 binds (AKAP7, PRKACA)
14. NH3(+) -- SCN1B
15. SCN1B -- [CO2](.-)
16. Na⁺ leads to Na⁺
17. (Nav DI, Nav DII, Nav DIII, Nav DIV, SCN1B, Na⁺) leads to (Nav DI, Nav DII, Nav DIII, Nav DIV, SCN1B, Na⁺)
18. (Nav DI, Nav DII, Nav DIII, Nav DIV, SCN1B, Na⁺) binds (Na⁺, Nav DI, Nav DII, Nav DIII, Nav DIV, SCN1B, [CO2](.-), NH3(+))
19. (Na⁺, Nav DI, Nav DII, Nav DIII, Nav DIV, SCN1B, [CO2](.-), NH3(+)) leads to Action potencial. Ref: Cusdin FS, Clare JJ, Jackson AP. Trafficking and cellular distribution of voltage-gated sodium channels. Traffic. 2008 Jan;9(1):17-26.
20. Action potencial. Ref: Cusdin FS, Clare JJ, Jackson AP. Trafficking and cellular distribution of voltage-gated sodium channels. Traffic. 2008 Jan;9(1):17-26. leads to Channel rest
21. Action potencial. Ref: Cusdin FS, Clare JJ, Jackson AP. Trafficking and cellular distribution of voltage-gated sodium channels. Traffic. 2008 Jan;9(1):17-26. leads to Action potencial. Ref: Cusdin FS, Clare JJ, Jackson AP. Trafficking and cellular distribution of voltage-gated sodium channels. Traffic. 2008 Jan;9(1):17-26.
22. 40 -- 40
23. 0 -- 0
24. -50 -- Activation threshold
25. -50 -- -50
26. -70 -- -70
27. -70 -- Resting state
28. -90 -- -90

Also drawn, without a connecting line: Na⁺; Nav DIII; Nav DIV; Nav DI; Nav DII; SCN1B

Genes and proteins (3): AKAP7, PRKACA, PRKCA

Metabolites: tetrodotoxine (CHEBI:9506), Na⁺ (CHEBI:29101), NH3(+) (CHEBI:29421), arginine monocation (CHEBI:32696), [CO2](.-) (CHEBI:29325)

Diagram labels: Activation sensor; Activation sensor and ion selectivity filter; Inactivation sensor; Translocation; Chemical group attaching; Depolarization; Repolarization; Voltage (mV); Hyperpolarization; Structure of the voltage-gated sodium channels; Inactivation; Channel activation; Channel Inactivated; Depolarisation; Hyperpolarisation; O: open; Channel resting; I: inactivate; R: resting
References:
- Fan X et al. (2023) Cryo-EM structure of human voltage-gated sodium channel Na(v)1.6. Proc Natl Acad Sci U S A. PMID 36696443
- Cantrell AR et al. (2002) Molecular mechanism of convergent regulation of brain Na(+) channels by protein kinase C andprotein kinase A anchored to AKAP-15. Mol Cell Neurosci. PMID 12359152
- Catterall WA (1986) Molecular properties of voltage-sensitive sodium channels. Annu Rev Biochem. PMID 2427018
- Marieskind HI et al. (1975) Toward socialist medicine: the women's health movement. Soc Policy. PMID 1235915
- Cusdin FS et al. (2008) Trafficking and cellular distribution of voltage-gated sodium channels. Traffic. PMID 17988224